# agomelatine
Type: synthetic organic, approved drug

Targets:
- 5-HT2A receptor [HTR2A] (antagonist; pKi 5.4; human; PMID 12750432)
- 5-HT2B receptor [HTR2B] (antagonist; pKi 6.6; human; PMID 12750432)
- 5-HT2C receptor [HTR2C] (antagonist; pKi 6.2; human; PMID 12750432)
- MT1 receptor [MTNR1A] (agonist, full agonist, non-selective; pKi 10.0-10.4; human; PMID 12764576, 9618428)
- MT2 receptor [MTNR1B] (agonist, full agonist, non-selective; pKi 9.9-10.5; human; PMID 12764576, 9618428)